Organism: Homo sapiens
Source: miRTarBase
Content: experimentally tested microRNA to target interactions; genes are those of the organism named

Repressed targets with strong evidence (2):
- AMBRA1 (autophagy and beclin 1 regulator 1): Luciferase reporter assay, Western blotting, qRT-PCR (site CCGGCTTCAGGAGCTGGATC); PMID 37464439
- ATG12 (autophagy related 12): Luciferase reporter assay, Western blotting, qRT-PCR (site ATCTAGCCAGGAGAGCAAGCA); PMID 37464439

Weak evidence from HITS-CLIP, PMID 19536157 (25):
TGFA, DSTYK, POLR2E, FGF2, ADCYAP1, UEVLD, ZSWIM9, TRAF2, TFAP2B, NLRP10, PIAS2, TMEM151A, ZBTB34, AKR7A2, ZNF669, WDPCP, C19orf47, QRFPR, DCP2, CYP20A1, SDR9C7, SIRPB2, RAB6B, PLXNA2, MOGAT1

Weak evidence from HITS-CLIP, PMID 22927820 (7):
- HAS2 (hyaluronan synthase 2)
- LIAS (lipoic acid synthetase)
- ZSCAN2 (zinc finger and SCAN domain containing 2)
- F2R (coagulation factor II thrombin receptor)
- ENTPD4 (ectonucleoside triphosphate diphosphohydrolase 4)
- STAC2 (SH3 and cysteine rich domain 2)
- CCDC30 (coiled-coil domain containing 30)

Weak evidence from HITS-CLIP, PMID 23313552 (26):
APOL1, CACUL1, CNDP1, CREM, DNAL1, ENAH, EPDR1, FAM151B, FPR1, HNRNPA1, HNRNPA1L2, HPSE, LARS1, NCKAP1, NUP155, ORMDL2, PHTF2, PTCHD3, SCN2B, SLC2A1, SNIP1, TNRC6B, TRAT1, WFDC6, ZBTB8B,
ZNF707

Weak evidence from HITS-CLIP, PMID 23824327 (437):
AAK1, ABHD15, ABHD2, ABL2, ACBD7, ACO1, ADAT1, ADK, ADO, AGMO, AGO3, AGTRAP, AKIRIN1, ALDH5A1, ALDH7A1, ALDOA, ANAPC1, ANGEL1, ANKRD36, ANKRD62, AOPEP, AP1S3, AP3M1, APOBEC3A, APOH,
APTX, ARHGEF39, ARIH2OS, ARK2C, ARL10, ARPC2, AS3MT, ASB16, ATM, BACE2, BCLAF3, BORCS5, BRMS1L, C15orf40, C20orf144, C2orf72, C3orf62, C8orf44-SGK3, CACNB2, CACNG8, CAPZA2, CAV2, CCBE1, CCN6, CCR4,
CD96, CDK4, CDT1, CDX2, CEACAM5, CENPBD1P, CEP135, CEP43, CEP76, CERS4, CHCHD5, CHST6, CMBL, COMMD2, CORO2A, CRCP, CSNK1E, CTCFL, CWC25, CYB5D1, CYCS, CYTIP, DCP1A, DCTN5, DCUN1D2,
DDX19B, DDX51, DEGS1, DENND5B, DHODH, DHTKD1, DLEU1, DNAAF10, DPP9, DSN1, E2F2, EHD3, EIF2A, EIF2B2, EIF4E, ELOC, EMC7, EMP2, ENSA, ERCC1, ERVMER34-1, F2, FAM153B, FAM227A, FAM241A,
FAM9B, FBLIM1, FBXL2, FBXO47, FFAR4, FIG4, FKBP14, FKTN, FLVCR1, FOXE1, FOXO3, FPR2, FXN, GALM, GALNT6, GAN, GATAD1, GATC, GBP4, GGPS1, GINS2, GK5, GNB5, GNL3L, GRK3,
GRK4, GRM6, GSR, GTF2H2, GTF2H2C, GTF2H5, GXYLT2, H2BC11, HACD4, HAUS2, HCAR1, HES2, HFE, HIF1AN, HILPDA, HINFP, HM13, HMGB1, HOOK3, HRH4, HS3ST1, HSPA4L, HSPE1-MOB4, HYCC2, IDE,
IFT38, IKZF3, IL17RA, IL23R, IMP4, IMPA2, INO80, IRF1, IRGQ, ITGAL, ITPRIPL2, IVD, KARS1, KCNH6, KCNJ6, KCNMB1, KCNN1, KCNN3, KDSR, KIAA0408, KIAA1614, KIAA1958, KIF1C, KLHL27, KPNA6,
KREMEN1, LACTB, LAIR1, LATS1, LAX1, LCTL, LEAP2, LETM2, LINC02908, LIPG, LRG1, LRIF1, LRP10, LRPAP1, LRRC27, LRRC58, MACC1, MAN2A2, MANEAL, MARCHF7, MCM8, MEAF6, MED28, MELK, MESD,
METTL21A, MFSD11, MICALL1, MIGA1, MIPOL1, MMAB, MOB4, MPLKIP, MPPE1, MRE11, MRM3, MRPL17, MRPS10, MTCL3, MTRNR2L5, MYADM, MYOZ3, MYPN, NAGK, NDUFV3, NFATC2IP, NME6, NMNAT1, NOA1, NOL10,
NPHP1, NPHS1, NPR1, NQO2, NSMCE2, NT5C2, NUBPL, NUP62, NWD1, NXPE1, NXPE2, OCIAD2, OGFOD1, OGFOD3, OPA3, ORAI2, OSTF1, P2RX7, PACS1, PAG1, PAOX, PARD6G, PARP2, PCBD2, PCCB,
PCDHA6, PDCD4, PDE12, PDE4C, PDE6A, PDLIM3, PEX26, PGBD4, PHLDA3, PIGG, PIGO, PIGP, PIK3C2A, PLEKHM3, PLEKHO1, PLPP3, PLSCR1, PNPLA3, POC1A, POFUT1, POLM, POLQ, POLR3A, PPM1K, PPP1R3B,
PRKX, PRPF38A, PRR11, PSME3IP1, PURB, PXMP4, QTMAN, RABGAP1L, RAD51, RASSF6, RBBP4, RBM20, RBM3, RBM43, RDH13, RGS17, RILPL1, RNF11, RNF157, RNF19B, RNF216, RPL24, RPL37, RPP14, RPS6,
RRAD, RSKR, RSL1D1, RTL10, RTN2, RUNDC1, S1PR3, SAR1A, SEC23IP, SEC24D, SENP8, SEPTIN14, SF3B1, SGK3, SGTB, SH3D19, SHE, SHROOM4, SIAH3, SIGLEC9, SIK2, SIRAL2, SLC1A5, SLC25A33, SLC25A37,
SLC25A45, SLC28A1, SLC30A5, SLC35E3, SLC35F5, SLC35F6, SLC38A9, SLC43A2, SLC4A1, SLC4A4, SLC7A14, SMAGP, SMCR8, SMURF2, SNX2, SORD, SP110, SPIC, SPIRE2, SPTY2D1, SRCAP, SSR1, STK25, STOML1, STRIP2,
SWSAP1, SYAP1, TAOK1, TAS2R5, TCEANC2, TENT5A, TERF2, TGOLN2, THAP1, TIMM10, TIMM29, TIMM50, TIMM8A, TLCD2, TLR6, TMCO1, TMEM106B, TMEM132B, TMEM154, TMEM231, TMEM233, TMEM78, TMOD2, TOP3A, TPCN2,
TRIM65, TRIM72, TRIP11, TRMT10C, TSPYL1, TTC31, TTC4, TTLL12, TTPAL, TTR, UBN2, USP1, VEZT, VMAC, VTA1, WDR12, WDR31, WDR5B, WDR91, WNT2B, WNT7B, XIAP, YPEL1, ZBTB16, ZBTB43,
ZCCHC8, ZDHHC15, ZFP14, ZFP30, ZMYM1, ZNF101, ZNF106, ZNF283, ZNF285, ZNF321P, ZNF329, ZNF34, ZNF347, ZNF37A, ZNF430, ZNF431, ZNF439, ZNF487, ZNF488, ZNF517, ZNF519, ZNF551, ZNF554, ZNF566, ZNF573,
ZNF576, ZNF584, ZNF667, ZNF677, ZNF682, ZNF699, ZNF70, ZNF716, ZNF724, ZNF786, ZNF84, ZNF91

Weak evidence from HITS-CLIP, PMID 24906430 (9):
- DARS2 (aspartyl-tRNA synthetase 2, mitochondrial)
- MCTS1 (MCTS1 re-initiation and release factor)
- RNF149 (ring finger protein 149)
- RRP36 (ribosomal RNA processing 36)
- STPG1 (sperm tail PG-rich repeat containing 1)
- SYK (spleen associated tyrosine kinase)
- TMOD3 (tropomodulin 3)
- YAE1 (YAE1 maturation factor of ABCE1)
- ZKSCAN1 (zinc finger with KRAB and SCAN domains 1)

Weak evidence from HITS-CLIP, PMID 27418678 (4):
- FDFT1 (farnesyl-diphosphate farnesyltransferase 1)
- GJA9 (gap junction protein alpha 9)
- MTG2 (mitochondrial ribosome associated GTPase 2)
- ZRSR2P1 (ZRSR2 pseudogene 1)

Weak evidence from HITS-CLIP, PMID 28735896 (1):
AFF2

Weak evidence from PAR-CLIP, HITS-CLIP, PMID 21572407 (1):
KDELR1

Weak evidence from PAR-CLIP, PMID 20371350 (2):
MKI67 MPRIP

Weak evidence from PAR-CLIP, PMID 21572407 (5):
NDUFS1, SLC39A14, SSPN, PPP1CC, SATB2

Weak evidence from PAR-CLIP, PMID 22012620 (5):
- BCL2L2 (BCL2 like 2)
- C3orf52 (chromosome 3 open reading frame 52)
- SKIL (SKI like proto-oncogene)
- SLC23A1 (solute carrier family 23 member 1)
- SRPK1 (SRSF protein kinase 1)

Weak evidence from PAR-CLIP, PMID 22100165 (2):
- RIMS4 (regulating synaptic membrane exocytosis 4)
- SRP68 (signal recognition particle 68)

Weak evidence from PAR-CLIP, PMID 22291592 (1):
- UBA5 (ubiquitin like modifier activating enzyme 5)

Weak evidence from PAR-CLIP, PMID 23446348 (6):
ATCAY, BRIX1, CD84, POLR1D, SSTR2, TXNL1

Weak evidence from PAR-CLIP, PMID 23592263 (15):
- CES2 (carboxylesterase 2)
- CTC1 (CST telomere replication complex component 1)
- CTNS (cystinosin, lysosomal cystine transporter)
- FDX1 (ferredoxin 1)
- FEM1A (fem-1 homolog A)
- KCTD20 (potassium channel tetramerization domain containing 20)
- MAPK1 (mitogen-activated protein kinase 1)
- PER1 (period circadian regulator 1)
- PPIA (peptidylprolyl isomerase A)
- SLC26A2 (solute carrier family 26 member 2)
- TM4SF5 (transmembrane 4 L six family member 5)
- TMEM126B (transmembrane protein 126B)
- UQCR11 (ubiquinol-cytochrome c reductase, complex III subunit XI)
- YY1 (YY1 transcription factor)
- ZNF556 (zinc finger protein 556)

Weak evidence from PAR-CLIP, PMID 26701625 (7):
FBXW8, ZNF609, ELFN2, FZR1, IFNLR1, ALKBH1, ID3

Weak evidence from PAR-CLIP, PMID 27292025 (74):
GPN1, MSRB2, KLHL36, ERCC6L2, IFT22, THAP6, BMPR1A, ETFDH, CENPI, SLC28A2, CDC14B, AGO4, MARVELD3, SLC7A11, GPN2, SEC22A, C11orf98, FCAR, PCNX2, TTC9C, PALM2AKAP2, PROSER2, ZNF623, GTF3C6, TOR1AIP1,
EID2B, TIPE1, GJC1, ARFGEF3, GPBP1, AGTPBP1, GMEB1, IL17RD, METTL2B, SGO1, SDHAF1, CLNK, LINC01560, MRNIP, TIGD2, RABL3, ZBTB3, NUP42, ZNF844, SAMHD1, SPPL2A, TLR10, SKP1, CLDN16, TARS2,
BAIAP2L1, DNASE2, LMAN2L, TPMT, CLPB, UGGT2, SPIB, ECHDC3, RFC2, ITGA2, KNSTRN, GOLGA2, NCOA7, KIF3A, CNNM1, GTPBP10, ABCG8, TIGAR, CKS1B, TXK, MINDY1, SLC25A15, WIPF2, MED29

microRNA: hsa-miR-3653-5p
